Organism: Mus musculus
Source: MouseCyc (gene list; steps from MetaCyc)

Steps:
1. glycerone phosphate + NADH + H+ => sn-glycerol 3-phosphate + NAD+ (EC 1.1.1.8)
   follows step 2
2. an electron-transfer quinone + sn-glycerol 3-phosphate [in] => an electron-transfer quinol + glycerone phosphate [in] (EC 1.1.5.3; location: inner membrane (sensu Gram-negative Bacteria))

Genes (3): Gpd1, D15Nds4, Gpd1l

Pathway name: glycerol-3-phosphate shuttle

Identifier: PWY-6118
Synonyms: G3P shuttle; glycerol-3-P shuttle
Pathway class: Other
Linked pathways: glycerone phosphate -> glycolysis I (from glucose 6-phosphate)
Expected taxonomic range: Eukaryota
References: PMID 9171333, 9559543, 16415206, 16661409

Summary (from the reference record of this pathway):
The rates of oxidation and reduction of NAD and NADH must be balanced for the continuation of both catabolism and anabolism. NADH, produced in the cytosol during glycolysis, need to be oxidized to NAD+. The net NADH oxidation process in the cell occurs primarily via mitochondrial respiration. However, NADH cannot traverse the inner mitochondrial membrane [PMID 16661409]. Therefore, cytosolic reducing equivalents must be transferred to the mitochondria through metabolite shuttles that operate between the two compartments.

One such shuttle is the glycerol-3-phosphate shuttle (G3P shuttle). This shuttle involves the combined actions of a cytoplasmic glycerol-3-phosphate dehydrogenase (NAD+) (EC 1.1.1.8) and a FAD-dependent mitochondrial glycerol-3-phosphate dehydrogenase (EC 1.1.5.3). The cytosolic enzyme consumes NADH during the conversion of dihydroxyacetone phosphate to sn-glycerol 3-phosphate, which can pass through the permeable mitochondrial outer membrane. sn-glycerol 3-phosphate is then reoxidized to dihydroxyacetone phosphate at the outer surface of the inner mitochondrial membrane by the mitochondrial FAD-dependent enzyme, which donates the electrons to the mitochondrial quinone pool. The dihydroxyacetone phosphate is subsequently channeled back to the cytosol. The shuttle operates in yeast [PMID 9171333, 9559543], animals and plants [PMID 16415206].
